hexanoate + ATP + CoA = hexanoyl-CoA + AMP + diphosphate
Rhea reaction RHEA:43740

Participants:
- hexanoate: CHEBI:17120; formula C6H11O2, charge -1; SMILES CCCCCC(=O)[O-]
- ATP [ATP(4−)]: CHEBI:30616; formula C10H12N5O13P3, charge -4; SMILES Nc1ncnc2c1ncn2[C@@H]1O[C@H](COP(=O)([O-])OP(=O)([O-])OP(=O)([O-])[O-])[C@@H](O)[C@H]1O
- CoA [coenzyme A(4−)]: CHEBI:57287; formula C21H32N7O16P3S, charge -4; SMILES CC(C)(COP(=O)([O-])OP(=O)([O-])OC[C@H]1O[C@@H](n2cnc3c(N)ncnc32)[C@H](O)[C@@H]1OP(=O)([O-])[O-])[C@@H](O)C(=O)NCCC(=O)NCCS
- hexanoyl-CoA [hexanoyl-CoA(4−)]: CHEBI:62620; formula C27H42N7O17P3S, charge -4; SMILES CCCCCC(=O)SCCNC(=O)CCNC(=O)[C@H](O)C(C)(C)COP(=O)([O-])OP(=O)([O-])OC[C@H]1O[C@@H](n2cnc3c(N)ncnc32)[C@H](O)[C@@H]1OP(=O)([O-])[O-]
- AMP [adenosine 5'-monophosphate(2−)]: CHEBI:456215; formula C10H12N5O7P, charge -2; SMILES Nc1ncnc2c1ncn2[C@@H]1O[C@H](COP(=O)([O-])[O-])[C@@H](O)[C@H]1O
- diphosphate [diphosphate(3−)]: CHEBI:33019; formula HO7P2, charge -3; SMILES O=P([O-])([O-])OP(=O)([O-])O
Reaction SMILES (left to right): CCCCCC(=O)[O-].NC1=NC=NC2=C1N=CN2[C@@H]1O[C@H](COP(=O)([O-])OP(=O)([O-])OP(=O)([O-])[O-])[C@@H](O)[C@H]1O.CC(C)(COP(=O)([O-])OP(=O)([O-])OC[C@H]1O[C@@H](N2C=NC3=C2N=CN=C3N)[C@H](O)[C@@H]1OP(=O)([O-])[O-])[C@@H](O)C(=O)NCCC(=O)NCCS>>CCCCCC(=O)SCCNC(=O)CCNC(=O)[C@H](O)C(C)(C)COP(=O)([O-])OP(=O)([O-])OC[C@H]1O[C@@H](N2C=NC3=C2N=CN=C3N)[C@H](O)[C@@H]1OP(=O)([O-])[O-].NC1=NC=NC2=C1N=CN2[C@@H]1O[C@H](COP(=O)([O-])[O-])[C@@H](O)[C@H]1O.O=P([O-])([O-])OP(=O)([O-])O
Status: approved, chemically balanced.
Gene Ontology function: GO:0031956 medium-chain fatty acid-CoA ligase activity
Specific form of: a medium-chain fatty acid + ATP + CoA = a medium-chain fatty acyl-CoA + AMP + diphosphate (RHEA:48340)

Enzymes curated in Swiss-Prot (23 proteins, 10 organisms):
- Arabidopsis thaliana (Mouse-ear cress): AAE1, Butanoate--CoA ligase AAE1 (F4HUK6; physiological direction left-to-right; experimental; PMID:23300257); 4CLL6, 4-coumarate--CoA ligase-like 6 (Q84P24; physiological direction left-to-right; experimental; PMID:18267944); 4CLL7, 4-coumarate--CoA ligase-like 7 (Q9M0X9; physiological direction left-to-right; experimental; PMID:18267944); AAE2, Isovalerate--CoA ligase AAE2 (Q9SEY5; physiological direction left-to-right; experimental; PMID:23300257)
- Bos taurus (Bovine): ACSM1, Acyl-coenzyme A synthetase ACSM1, mitochondrial (Q9BEA2; physiological direction left-to-right; experimental; PMID:11382754)
- Cannabis sativa (Hemp) (Marijuana): AAE1, Hexanoyl-CoA synthase (H9A1V3; physiological direction left-to-right; experimental; PMID:22353623)
- Escherichia coli (strain K12): fadK, Medium-chain fatty-acid--CoA ligase (P38135; experimental; PMID:15213221)
- Homo sapiens (Human): ACSM4, Acyl-coenzyme A synthetase ACSM4, mitochondrial (P0C7M7; physiological direction left-to-right; by similarity); ACSM1, Acyl-coenzyme A synthetase ACSM1, mitochondrial (Q08AH1; physiological direction left-to-right; curator inference; PMID:10434065); ACSM2A, Acyl-coenzyme A synthetase ACSM2A, mitochondrial (Q08AH3; physiological direction left-to-right; by similarity); ACSM2B, Acyl-coenzyme A synthetase ACSM2B, mitochondrial (Q68CK6; physiological direction left-to-right; experimental; PMID:10434065)
- Humulus lupulus (European hop): CCL2, Isovalerate--CoA ligase CCL2 (M4IRL4; physiological direction left-to-right; experimental; PMID:23300257); CCL3, Acetate--CoA ligase CCL3 (M4IS88; physiological direction left-to-right; experimental; PMID:23300257)
- Mus musculus (Mouse): Acsm4, Acyl-coenzyme A synthetase ACSM4, mitochondrial (Q80W40; physiological direction left-to-right; by similarity); Acsm2, Acyl-coenzyme A synthetase ACSM2, mitochondrial (Q8K0L3; physiological direction left-to-right; by similarity); Acsm1, Acyl-coenzyme A synthetase ACSM1, mitochondrial (Q91VA0; physiological direction left-to-right; experimental; PMID:11470804, PMID:12709059)
- Mycobacterium avium: mig, Medium-chain acyl-CoA ligase Mig (O33855; physiological direction left-to-right; experimental; PMID:11690636)
- Mycobacterium tuberculosis (strain ATCC 25618 / H37Rv): fadD6, Medium/long-chain-fatty-acid--CoA ligase FadD6 (O05307; physiological direction left-to-right; experimental; PMID:15984864, PMID:19182784); fadD8, Medium/long-chain-fatty-acid--CoA ligase FadD8 (O06417; physiological direction left-to-right; experimental; PMID:19182784); fadD17, Medium/long-chain-fatty-acid--CoA ligase FadD17 (O53551; physiological direction left-to-right; experimental; PMID:19182784); fadD19, Medium/long-chain-fatty-acid--CoA/3-oxocholest-4-en-26-oate--CoA ligase (P9WQ51; physiological direction left-to-right; experimental; PMID:15984864, PMID:19182784)
- Rattus norvegicus (Rat): Acsm2, Acyl-coenzyme A synthetase ACSM2, mitochondrial (O70490; physiological direction left-to-right; by similarity); Acsm4, Acyl-coenzyme A synthetase ACSM4, mitochondrial (Q7TN78; physiological direction left-to-right; experimental; PMID:12709059)

Literature: PMID:15984864, PMID:15213221, PMID:18267944, PMID:19182784, PMID:23300257, PMID:22353623, PMID:11470804, PMID:12709059
